Dual roles of IL-22 at ischemia-reperfusion injury and acute rejection stages of rat allograft liver transplantation
Dual roles of IL-22 at ischemia-reperfusion injury and acute rejection stages of rat allograft liver transplantation. Yi Zhang, et al. Oncotarget. 2017 Dec 29;8(70):115384-115397. PMC5777779, F7

After allograft liver transplantation, IL-22 was secreted by multiple cell sources (and possibly αβ T cells, γδ T cells, NKT cells and ILCs) stimulated by the acute injection process. Through activation of the STAT3 signaling pathway, IL-22 plays a dual role towards regulating graft survival. IL-22 may make a protective contribution at IRI in allograft liver transplantation by promoting regeneration and proliferation, anti-apoptosis and repair of injury functions for the graft. Meanwhile, persistent over-expression of IL-22 would lead to pathogenic functions for the graft at AR stage, because IL-22 can also induce the inflammatory response, increasing chemokines, recruiting inflammatory factors like Th17, and reducing Treg cells.

Candidate Homo sapiens genes, from OCR of the figure and alias matching: ASS1, CXCL11, CXCL6, CXCL14, CXCL2, CXCL3, CXCL10, CXCL9, PF4, PPBP, CXCL12, CXCL8, CXCL13, CXCL5, STAT3, CXCL1, IL22
